MNXR150286: ATP:psilocin 4-phosphotransferase

Reaction: psilocybin (MNXM12807) + H(+) (MNXM1) + ADP (MNXM40333) = ATP (MNXM3) + psilocin (MNXM7717)
Mass and charge balanced.
Compounds:
- psilocybin (MNXM12807; chebi:139072), C12H16N2O4P, charge -1, SMILES C[NH+](C)CCC1=CNC2=CC=CC(OP(=O)([O-])[O-])=C12
- H(+) (MNXM1; mnx:PROTON), H, charge 1, SMILES [H+]
- ADP (MNXM40333; chebi:456216), C10H12N5O10P2, charge -3, SMILES NC1=NC=NC2=C1N=CN2[C@@H]1O[C@H](COP(=O)([O-])OP(=O)([O-])[O-])[C@@H](O)[C@H]1O
- ATP (MNXM3; chebi:30616), C10H12N5O13P3, charge -4, SMILES NC1=NC=NC2=C1N=CN2[C@@H]1O[C@H](COP(=O)([O-])OP(=O)([O-])OP(=O)([O-])[O-])[C@@H](O)[C@H]1O
- psilocin (MNXM7717; chebi:193059), C12H17N2O, charge 1, SMILES C[NH+](C)CCC1=CNC2=C1C(O)=CC=C2
EC numbers: 2.7.1.222 (4-hydroxytryptamine kinase)

The same reaction in each source database:
- KEGG R08480 (ATP:psilocin 4-phosphotransferase): ATP + Psilocin <=> ADP + Psilocybin
- MetaCyc RXN-19125: ATP + psilocin => ADP + psilocybin + H+
- Rhea 73911: psilocin + ATP = psilocybin + ADP + H(+)
- ModelSEED rxn46447: ATP + Psilocin = ADP + H+ + Psilocybin
